# CD97 antigen
KEGG ortholog K08446
Symbol: ADGRE5, CD97

## Functional classification
  KEGG Orthology (KO) > Brite Hierarchies > Protein families: metabolism > Peptidases and inhibitors
  KEGG Orthology (KO) > Brite Hierarchies > Protein families: signaling and cellular processes > Exosome
  KEGG Orthology (KO) > Brite Hierarchies > Protein families: signaling and cellular processes > G protein-coupled receptors
  KEGG Orthology (KO) > Brite Hierarchies > Protein families: signaling and cellular processes > CD molecules
  Peptidases and inhibitors > Mixed peptidases > Family P2
  Exosome > Exosomal proteins > Exosomal proteins of haemopoietic cells  (B-cell, T-cell, DC-cell, reticulocyte, and mast cell)
  G protein-coupled receptors > Adhesion receptor family > EGF-like module-containing mucin-like hormone receptor-like (EMR)
  CD molecules > Proteins

## Genes in model organisms
  Homo sapiens (human): ADGRE5
  Mus musculus (house mouse): Adgre5
  Rattus norvegicus (rat): Adgre5
  Danio rerio (zebrafish): adgre5b.1, adgre5a, adgre5b.2, adgre5b.3

## Cross-references
  TC: 9.A.14.6.2

## References
  Hamann J et al. Expression cloning and chromosomal mapping of the leukocyte activation antigen CD97, a new seven-span transmembrane molecule of the secretion receptor superfamily with an unusual extracellular domain. J Immunol 155:1942-50 (1995) PMID:7636245
  Lu YY et al. Prometastatic GPCR CD97 is a direct target of tumor suppressor microRNA-126. ACS Chem Biol 9:334-8 (2014) doi:10.1021/cb400704n
